hsa-miR-6781-5p
Homo sapiens, miRTarBase

Content: experimentally tested microRNA to target interactions; genes are those of the organism named

Weak evidence from HITS-CLIP, PMID 19536157 (6):
ASCL5, BTBD9, CPT1A, MPPED1, NEUROD2, SSTR3

Weak evidence from HITS-CLIP, PMID 23824327 (16):
CYP20A1 RBBP9 CEP43 ZKSCAN3 CDH7 MCM9 TMEM105 CRX APPL1 PDF STX4 ZNF581 RBMS2 TXNDC16 SELPLG GRK4

Weak evidence from PAR-CLIP, PMID 20371350 (5):
CCDC71L, IL21R, LBX1, NFIX, NIBAN2

Weak evidence from PAR-CLIP, PMID 21572407 (5):
NCBP3, BLOC1S4, MPRIP, GABARAPL1, ARL8A

Weak evidence from PAR-CLIP, PMID 22100165 (1):
- POU3F2 (POU class 3 homeobox 2)

Weak evidence from PAR-CLIP, PMID 23592263 (29):
FAM43A LSP1 ATP5F1A NLRP2 HAAO AGO2 GPRASP3 ZBTB8B NECAB3 GPR20 ZNF587 SKI BMP3 SERTAD2 TOR4A RTN4RL2 MYH11 PFAS NKX6-2 BCR NCS1 DLX2 SP2 TFAP2B EN1
TMEM63C DDX19A NFIC CLN8

Weak evidence from PAR-CLIP, PMID 24398324 (1):
- ZNF703 (zinc finger protein 703)

Weak evidence from PAR-CLIP, PMID 26701625 (21):
AP2S1 FBXL18 TTYH3 SLC7A5 NDRG1 MAP2K3 PLXNA1 DIRAS1 TPPP CAPN15 SEPTIN9 GIPC1 U2AF2 SHANK3 JUNB SMYD5 NACC1 DAZAP1 CHERP STX1A C8orf82

Weak evidence from PAR-CLIP, PMID 27292025 (3):
H2AC18, H2AC19, IGSF8
